MNXR105955: Amino Acid-Polyamine-Organocation (APC)

Reaction: L-histidine [side 1] + L-phenylalanine [side 2] = L-histidine [side 2] + L-phenylalanine [side 1]
Mass and charge balanced. Transport between compartments.
Compounds:
- L-histidine (MNXM1107769; chebi:57595), C6H9N3O2, charge 0, SMILES [NH3+][C@@H](CC1=CNC=N1)C(=O)[O-]
- L-phenylalanine (MNXM741664; chebi:58095), C9H11NO2, charge 0, SMILES [NH3+][C@@H](CC1=CC=CC=C1)C(=O)[O-]
EC numbers: 2.A.3.8.15

The same reaction in each source database:
- BiGG r2046 (Amino Acid-Polyamine-Organocation (APC)): L-Histidine [cytosol] + L-Phenylalanine [extracellular] = L-Phenylalanine [cytosol] + L-Histidine [extracellular]
- Rhea 71003: L-histidine(in) + L-phenylalanine(out) = L-histidine(out) + L-phenylalanine(in)
- VMH r2046: L-histidine [extracellular] + L-phenylalanine [cytosol] => L-histidine [cytosol] + L-phenylalanine [extracellular]
